Pathway figure: Signaling pathways and targets of AB metabolism regulation by saponins
Paper: Therapeutic Candidates for Alzheimer’s Disease: Saponins. Ruifeng Zhang, et al. Int J Mol Sci. 2023 Jul;24(13). PMC10341681, F2
Automatic matches of the figure's words to Homo sapiens gene names (unchecked): APP, AXL, ADAM10, TFEB, IDE

Caption: The signaling pathways and targets of Aβ metabolism regulation by saponins. (1). Ginsenoside Rg1 and xanthoperidinol, to inhibit Aβ formation by reducing APP production; (2). Ginsenoside Rg1 and theasaponin E1, can enhance α-secretase activity and decrease β-secretase and γ-secretase activity; (3). Ginsenoside Rg1, regulates targets of PKC, MAPK, and PI3Ksignaling pathways; (4). RAPO-1-3, onjisaponin B, and PF11, can decrease β-secretase activity; (5). CK, can reduce the expression of BACE1 and PS1 and increase the activity of IDE; (6). Ginsenoside Rg1, regulates targets of PKA/pCREB signaling pathways; (7). Minor ginsenoside F1, can enhance the expression of pCREB; (8). PF11, can recover Rab conversions; (9). Ginsenoside Re, NTR1, AS-IV, Jujuboside A, and ginsenoside Rg1, regulate targets of PPARγ signaling pathways; (10). Hederacolchiside-E, polanoside A, chikusetsu saponin V, NTR1, and Akquintoside F, can directly inhibit the neurotoxicity of Aβ. The above-mentioned saponins inhibit the metabolism of Aβ by modulating the targets of these signaling pathways
